MNXR201402: reaction in the MetaNetX namespace

Reaction: PMF [side 1] + (6S)-5-methyl-5,6,7,8-tetrahydrofolate [side 1] = PMF [side 2] + (6S)-5-methyl-5,6,7,8-tetrahydrofolate [side 2]
Mass and charge balanced. Transport between compartments.
Compounds:
- PMF (MNXM01; mnx:PMF), H, charge 1, SMILES [H+]
- (6S)-5-methyl-5,6,7,8-tetrahydrofolate (MNXM1363963; chebi:18608), C20H23N7O6, charge -2, SMILES CN1C2=C(N=C(N)NC2=O)NC[C@@H]1CNC1=CC=C(C(=O)N[C@@H](CCC(=O)[O-])C(=O)[O-])C=C1

The same reaction in each source database:
- Rhea 70167: (6S)-5-methyl-5,6,7,8-tetrahydrofolate(in) + H(+)(in) = (6S)-5-methyl-5,6,7,8-tetrahydrofolate(out) + H(+)(out)
